A drug

Properties
- Formula: C22H23F3N4O4
- Exact mass: 464.1671
- Mol weight: 464.44

Efficacy
- Antineoplastic

Targets
- NOTCH1
- PSEN1/PSENEN/NCSTN/APH1A

Pathways of the targets
- Notch signaling pathway (hsa04330)
- Pathways in cancer (hsa05200)

This drug is Crenigacestat (USAN/INN).
KEGG drug D11151

Classification
- Target-based classification of drugs > Peptidases and inhibitors > Aspartic peptidases > Presenilin family > PSEN1/PSENEN/NCSTN/APH1A
- Target-based classification of drugs > Not elsewhere classified > Environmental information processing > Notch signaling > NOTCH1

Cross-references
- CAS: 1421438-81-4
- PubChem: 376219075
